TRNA modification in Acidovorax ebreus (strain TPSY) (Diaphorobacter sp. (strain TPSY))

Class: tRNA modification

Member: tRNA-cytidine(32) 2-sulfurtransferase, gene ttcA (Dtpsy_0505), UniProt B9MCI6, EC 2.8.1.-
  cytidine(32) in tRNA + S-sulfanyl-L-cysteinyl-[cysteine desulfurase] + AH2 + ATP => 2-thiocytidine(32) in tRNA + L-cysteinyl-[cysteine desulfurase] + A + AMP + diphosphate + H(+) [RHEA:57048]
  Cofactors: Mg(2+), [4Fe-4S] cluster
  Location: Cytoplasm
  Evidence for the pathway: by sequence model
